Caption: Ethanol metabolism. Ethanol, an alcohol found in nature and alcoholic drinks, is metabolized through a complex catabolic metabolic pathway. In humans, in the presence of enzyme alcohol dehydrogenase and NAD+, ethanol is metabolized to acetaldehyde, which is further converted to acetate and acetyl-CoA in the presence of acetaldehyde dehydrogenase and NAD+. Once acetyl-CoA is formed, it becomes a substrate for the citric acid cycle, ultimately producing cellular energy and releasing water and carbon dioxide (not shown). The liver is the major organ that metabolizes ethanol. Disulfiram and calcium carbamide can inhibit ALDH2 activity. Excess acetaldehyde can cause hangover.
Paper: Association of Diabetes Mellitus and Alcohol Abuse with Cancer: Molecular Mechanisms and Clinical Significance. Bao Q. Lam, et al. Cells. 2021 Nov;10(11):3077. PMC8620339, F3
Pathway figure: Association of Diabetes Mellitus and Alcohol Abuse with Cancer: Molecular Mechanisms and Clinical Significance
